MATI/III and GNMT control DNA synthesis and hepatocyte growth
Impaired Liver Regeneration in Mice Lacking Glycine N-Methyltransferase. Marta Varela-Rey, et al. Hepatology. ;50(2):443-452. PMC2805126, F7

MATI/III and GNMT control DNA synthesis and hepatocyte growth. Hepatic SAMe content is maintained constant by the combined action of MATI/III and GNMT. SAMe induces DNA and histone methylation as well as the inactivation of the LKB1/AMPK/eNOS pathway. Under normal conditions, liver SAMe content is low enough not to induce spontaneous DNA and histone hyper-methylation resulting in epigenetic modulation of critical carcinogenesis pathways, such as the Ras and JAK/STAT pathways, but is sufficiently elevated to avoid the spontaneous activation of the LKB1/AMPK/eNOS cascade resulting in uncontrolled DNA synthesis and hepatocyte growth. During liver regeneration following PH, SAMe content transiently decreases releasing its inhibitory effect on the LKB1/AMPK/eNOS cascade, which contributes to normal DNA synthesis and hepatocyte proliferation. In MATI/III deficient mice, SAMe content is chronically reduced resulting in the activation of the LKB1/AMPK/eNOS cascade, increased DNA synthesis and hepatocyte growth, and impaired liver regeneration after PH. In SAMe-treated mice, the fall in hepatic SAMe content and the activation of the LKB1/AMPK/eNOS cascade following PH are prevented but without inducing DNA and histone hyper-methylation, resulting in the inhibition of DNA synthesis and impaired hepatocyte growth. In GNMT deficient mice, SAMe content is chronically about 50-fold higher that in WT animals resulting in inhibition of the LKB1/AMPK/eNOS cascade. We have previously demonstrated (), that in GNMT-KO mice liver DNA and histones are hyper-methylated leading to the activation of the Ras and JAK/STAT pathways. After PH, activation of the Ras and JAK/STAT cascades facilitates DNA synthesis and hepatocyte growth although the inhibition of multiple pathways playing a critical role in liver regeneration, such as the activation of the LKB1/AMPK/eNOS cascade, the cytoplasmic translocation of HuR, iNOS activation, and STAT3 phosphorylation, impair this process. SAH, S-adenosylhomocysteine.
